# FabR regulon

Organism: Vibrio angustum S14
Source: RegPrecise 3
Regulator type: Transcription factor
Regulation mode: repressor
Size: 5 genes in 5 operons
Method: comparative genomics reconstruction; positions are relative to the first gene's start codon

Regulated operons:
- plsC. Site: AGCGAACGCTTGTACGCT at -31 (score 5.2). Genes: plsC (VAS14_07980): 1-acyl-sn-glycerol-3-phosphate acyltransferase (EC 2.3.1.51).
- hyIII. Site: AGCTTACAAGTGTAAGCT at -71 (score 6.3). Genes: hyIII (VAS14_22602): COG1272: Predicted membrane protein hemolysin III homolog.
- fabA. Site: AGCTTACACGTGTAAGCT at -56 (score 6.2). Genes: fabA (VAS14_02868): 3-hydroxydecanoyl-[acyl-carrier-protein] dehydratase (EC 4.2.1.60).
- lcfH. Site: AGCTTACAAGTGTAAGCT at -35 (score 6.3). Genes: lcfH (VAS14_08150): putative long-chain-fatty-acid--CoA ligase (EC 6.2.1.3).
- OLE1. Site: GGCTTACATATGTACGCT at -38 (score 5.3). Genes: OLE1 (VAS14_11699): Fatty acid desaturase (EC 1.14.19.1).

Biological process: Fatty acid biosynthesis
Effector: Unsaturated acyl-ACP; Unsaturated acyl-CoA
Regulator family: TetR
Regulator locus tag: VAS14_23119
Regulog: FabR - Vibrionales
